# O1c-O2c:*-P1b:P1b-P1b (part 1 of 3)
KEGG reaction class RC00002 (atom-type changes at the reaction centre, the different atoms and the matched atoms)

## Substrate-product pairs
* ATP / ADP
* ATP / AMP
* ATP / P1,P4-Bis(5'-adenosyl)tetraphosphate
* ATP / Adenosine tetraphosphate
* ATP / Bis(5'-adenosyl) pentaphosphate
* ATP / P1,P6-Bis(5'-adenosyl)hexaphosphate
* NAD+ / AMP
* NAD+ / Nicotinamide D-ribonucleotide
* NADH / AMP
* NADH / NMNH
* ADP / AMP
* ADP / P1,P4-Bis(5'-adenosyl)tetraphosphate
* ADP / Bis(5'-adenosyl) pentaphosphate
* ADP / P1,P3-Bis(5'-adenosyl) triphosphate
* CoA / Adenosine 3',5'-bisphosphate
* CoA / Pantetheine 4'-phosphate
* UDP / UTP
* UDP / UMP
* FAD / AMP
* FAD / FMN
* AMP / ADP-ribose
* AMP / ADP-glucose
* AMP / Deamino-NAD+
* AMP / Dephospho-CoA
* AMP / P1,P4-Bis(5'-adenosyl)tetraphosphate
* AMP / ADP-sugar
* AMP / Bis(5'-adenosyl) pentaphosphate
* AMP / ADP-mannose
* AMP / P1,P3-Bis(5'-adenosyl) triphosphate
* AMP / P1,P6-Bis(5'-adenosyl)hexaphosphate
* AMP / ADP-5-ethyl-4-methylthiazole-2-carboxylate
* UDP-glucose / D-Glucose 1-phosphate
* UDP-glucose / UMP
* GDP / GTP
* GDP / GMP
* GDP / G(5')pppPur-mRNA
* UDP-N-acetyl-alpha-D-glucosamine / UMP
* UDP-N-acetyl-alpha-D-glucosamine / N-Acetyl-alpha-D-glucosamine 1-phosphate
* GTP / GMP
* GTP / P1,P4-Bis(5'-guanosyl) tetraphosphate
* UDP-alpha-D-galactose / UMP
* UDP-alpha-D-galactose / alpha-D-Galactose 1-phosphate
* CMP / CTP
* CMP / CDP
* CMP / CDP-diacylglycerol
* CMP / CDP-choline
* CMP / CDP-glycerol
* CMP / CDP-ethanolamine
* CMP / CMP-2-aminoethylphosphonate
* CMP / CMP-N-trimethyl-2-aminoethylphosphonate
* CMP / 2-Phospho-4-(cytidine 5'-diphospho)-2-C-methyl-D-erythritol
* CMP / Phosphonoformyl-CMP
* CMP / CDP-2,3-bis-(O-geranylgeranyl)-sn-glycerol
* CMP / CDP-1L-myo-inositol
* CMP / CDP-2,3-bis-(O-phytanyl)-sn-glycerol
* CTP / CDP
* Thiamin diphosphate / Thiamin monophosphate
* Thiamin diphosphate / Thiamin triphosphate
* UTP / UMP
* UTP / P1,P4-Bis(5'-uridyl) tetraphosphate
* ITP / IDP
* ITP / IMP
* ITP / Inosine 5'-tetraphosphate
* sn-Glycerol 3-phosphate / CDP-glycerol
* GDP-mannose / GMP
* GDP-mannose / D-Mannose 1-phosphate
* D-Glucose 1-phosphate / GDP-glucose
* D-Glucose 1-phosphate / ADP-glucose
* D-Glucose 1-phosphate / CDP-glucose
* D-Glucose 1-phosphate / dTDP-glucose
* IDP / IMP
* UMP / UDP-D-xylose
* UMP / UDP-N-acetyl-D-galactosamine
* UMP / UDP-2,3-bis(3-hydroxytetradecanoyl)glucosamine
* UMP / UDPMurNAc(oyl-L-Ala-D-gamma-Glu-L-Lys-D-Ala-D-Ala)
* UMP / UDP-N-acetylmuramoyl-L-alanyl-D-glutamyl-6-carboxy-L-lysyl-D-alanyl-D-alanine
* UMP / P1,P4-Bis(5'-uridyl) tetraphosphate
* UMP / UDP-N,N'-diacetylbacillosamine
* Dolichyl phosphate / Dolichyl diphosphate
* Dolichyl phosphate / Dolichyl diphosphooligosaccharide
* Dolichyl phosphate / N-Acetyl-D-glucosaminyldiphosphodolichol
* D-Ribose 5-phosphate / ADP-ribose
* 5-Phospho-alpha-D-ribose 1-diphosphate / D-Ribose 1,5-bisphosphate
* Isopentenyl diphosphate / Isopentenyl phosphate
* dATP / dADP
* GMP / GDP-glucose
* GMP / P1,P4-Bis(5'-guanosyl) tetraphosphate
* GMP / Adenosine-GDP-cobinamide
* GMP / (2S)-Lactyl-2-diphospho-5'-guanosine
* GMP / Enolpyruvoyl-2-diphospho-5'-guanosine
* GMP / 3-(D-Glyceryl)-diphospho-5'-guanosine
* UDP-glucuronate / D-Glucuronate 1-phosphate
* UDP-D-xylose / alpha-D-Xylose 1-phosphate
* Nucleoside triphosphate / NDP
* Nucleoside triphosphate / Nucleoside 5'-phosphate
* UDP-N-acetyl-D-galactosamine / N-Acetyl-alpha-D-galactosamine 1-phosphate
* dADP / dAMP
* Dimethylallyl diphosphate / Dimethylallyl phosphate
* dCMP / dCTP
* dCMP / dCDP
* CDP-diacylglycerol / Phosphatidate
* dGTP / dGDP
* dGTP / dGMP
* CDP-choline / Choline phosphate
* GDP-L-fucose / L-Fucose 1-phosphate
* Geranyl diphosphate / Geranyl phosphate
* Ethanolamine phosphate / CDP-ethanolamine
* dGDP / dGMP
* dTDP / dTMP
* dTDP / dTTP
* dTMP / dTTP
* dUMP / dUTP
* dUMP / dUDP
* Phosphatidate / 1,2-Diacyl-sn-glycerol 3-diphosphate
* alpha-D-Galactose 1-phosphate / dTDP-galactose
* trans,trans-Farnesyl diphosphate / Farnesyl triphosphate
* trans,trans-Farnesyl diphosphate / trans,trans-Farnesyl phosphate
* NDP / Nucleoside 5'-phosphate
* NDP / Nucleoside phosphate
* dCTP / dCDP
* dUTP / dUDP
* UDP-D-galacturonate / 1-Phospho-alpha-D-galacturonate
* D-Mannose 1-phosphate / ADP-mannose
* D-Mannose 1-phosphate / NDP-D-mannose
* Xanthosine 5'-phosphate / XTP
* Xanthosine 5'-phosphate / P1,P4-Bis(5'-xanthosyl) tetraphosphate
* XTP / XDP
* XTP / P1,P4-Bis(5'-xanthosyl) tetraphosphate
* CDP-ribitol / D-Ribitol 5-phosphate
* Deamino-NAD+ / Nicotinate D-ribonucleotide
* Dephospho-CoA / Pantetheine 4'-phosphate
* UDP-L-arabinose / beta-L-Arabinose 1-phosphate
* UDP-N-acetylmuramate / N-Acetylmuramic acid alpha-1-phosphate
* (R)-5-Phosphomevalonate / (R)-5-Diphosphomevalonate
* alpha-D-Hexose 1-phosphate / GDPhexose
* Phytic acid / 1-Diphosinositol pentakisphosphate
* Phytic acid / 5-PP-InsP5
* N-Methylethanolamine phosphate / CDP-N-methylethanolamine
* Guanosine 3',5'-bis(diphosphate) / Guanosine 3'-diphosphate 5'-triphosphate
* N-Acetyl-D-glucosaminyldiphosphoundecaprenol / di-trans,poly-cis-Undecaprenyl phosphate
* dIDP / dITP
* dIDP / 2'-Deoxyinosine 5'-phosphate
* dITP / 2'-Deoxyinosine 5'-phosphate
* Dinucleotide / Mononucleotide
* G(5')pppPur-mRNA / (5')ppPur-mRNA
* (5')ppPur-mRNA / 5'-Triphospho-[mRNA]
* GDP-L-galactose / beta-L-Galactose 1-phosphate
* m7G(5')pppR-mRNA / N7-Methylguanosine 5'-diphosphate
* m7G(5')pppR-mRNA / 5'-Phospho-[mRNA]
* 1-(5-Phospho-D-ribosyl)-ATP / Phosphoribosyl-AMP
* Decaprenol phosphate / N-Acetyl-alpha-D-glucosaminyl-diphospho-trans,octacis-decaprenol
* Adenosine tetraphosphate / Bis(5'-adenosyl) pentaphosphate
* Deoxy-5-methylcytidylate / 5-Methyldeoxycytidine diphosphate
* 2-Aminoethylphosphonate / CMP-2-aminoethylphosphonate
* Deoxynucleoside phosphate / C03786
* Oligosaccharide phosphate / Dolichyl diphosphooligosaccharide
* 5-Hydroxymethyldeoxycytidylate / 2'-Deoxy-5-hydroxymethylcytidine-5'-diphosphate
* 7-Methylguanosine 5'-phosphate / 7-Methylguanosine 5'-triphospho-5'-oligonucleotide
* 1D-myo-Inositol 3-phosphate / CDP-1L-myo-inositol
* 5-Fluorodeoxyuridine monophosphate / 5-Fluorodeoxyuridine diphosphate
* 5-Fluorodeoxyuridine monophosphate / 5-Fluorodeoxyuridine triphosphate
* alpha-D-Galactosyl-diphosphoundecaprenol / di-trans,poly-cis-Undecaprenyl phosphate
* 4-Amino-2-methyl-5-(phosphooxymethyl)pyrimidine / 4-Amino-5-hydroxymethyl-2-methylpyrimidine diphosphate
* di-trans,poly-cis-Undecaprenyl diphosphate / di-trans,poly-cis-Undecaprenyl phosphate
* 2,3-Bis-(O-geranylgeranyl)-sn-glycerol 1-phosphate / CDP-2,3-bis-(O-geranylgeranyl)-sn-glycerol
* 6-Thioinosine-5'-monophosphate / 6-Mercaptopurine ribonucleoside 5'-diphosphate
* 6-Thioinosine-5'-monophosphate / 6-Mercaptopurine ribonucleoside triphosphate
* UDP-2,3-bis(3-hydroxytetradecanoyl)glucosamine / Lipid X
* 7-Methylguanosine 5'-triphospho-5'-oligonucleotide / Oligonucleotide 5'-diphosphate
* N6-(delta2-Isopentenyl)-adenosine 5'-monophosphate / Isopentenyladenosine-5'-diphosphate
* MurAc(oyl-L-Ala-D-gamma-Glu-L-Lys-D-Ala-D-Ala)-diphospho-undecaprenol / di-trans,poly-cis-Undecaprenyl phosphate
* 7,8-Dihydroneopterin 3'-triphosphate / Dihydroneopterin phosphate
* CMP-N-trimethyl-2-aminoethylphosphonate / N-Trimethyl-2-aminoethylphosphonate
* Undecaprenyl-diphospho-N-acetylmuramoyl-L-alanyl-D-glutamyl-meso-2,6-diaminopimeloyl-D-alanyl-D-alanine / di-trans,poly-cis-Undecaprenyl phosphate
* Molybdopterin / Adenylated molybdopterin
* KDO2-lipid A / KDO2-lipid A 1-diphosphate
* KDO2-lipid A / KDO2-lipid A 1-(2-aminoethyl diphosphate)
* KDO2-lipid A / KDO2-lipid A 4'-(2-aminoethyl diphosphate)
* ADP-D-glycero-beta-D-manno-heptose / D-glycero-beta-D-manno-Heptose 1-phosphate
* 2-Hydroxyethylphosphonate / Cytidine 5'-{[hydroxy(2-hydroxyethyl)phosphonoyl]phosphate}
* (S)-2-Hydroxypropylphosphonate / Cytidine 5'-({hydroxy[(S)-2-hydroxypropyl]phosphonoyl}phosphate)
* Phosphonoformate / Phosphonoformyl-CMP
* Adenosyl cobinamide phosphate / Adenosine-GDP-cobinamide
* 3'-Keto-3'-deoxy-ATP / 3'-Keto-3'-deoxy-AMP
* 2'-Deoxy-5-hydroxymethylcytidine-5'-diphosphate / 2'-Deoxy-5-hydroxymethylcytidine-5'-triphosphate
* 1-Diphosinositol pentakisphosphate / 1D-myo-Inositol 1,5-bis(diphosphate) 2,3,4,6-tetrakisphosphate
* 2-C-Methyl-D-erythritol 4-phosphate / 4-(Cytidine 5'-diphospho)-2-C-methyl-D-erythritol
* 5-PP-InsP5 / 1D-myo-Inositol 1,5-bis(diphosphate) 2,3,4,6-tetrakisphosphate
* alpha-D-Arabinopyranose 1-phosphate / GDP-D-arabinopyranose
* Isopentenyladenosine-5'-triphosphate / Isopentenyladenosine-5'-diphosphate
* trans-Zeatin riboside triphosphate / trans-Zeatin riboside diphosphate
* trans-Zeatin riboside diphosphate / trans-Zeatin riboside monophosphate
* 6-Mercaptopurine ribonucleoside 5'-diphosphate / 6-Mercaptopurine ribonucleoside triphosphate
* 5-Fluorouridine monophosphate / 5-Fluorouridine diphosphate
* di-trans,poly-cis-Undecaprenyl phosphate / alpha-D-Glucopyranosyl-diphospho-ditrans,octacis-undecaprenol
* di-trans,poly-cis-Undecaprenyl phosphate / N-Acetyl-alpha-D-galactosaminyl-diphospho-ditrans,octacis-undecaprenol
* Molybdoenzyme molybdenum cofactor / Guanylyl molybdenum cofactor
* Molybdoenzyme molybdenum cofactor / Cytidylyl molybdenum cofactor
* (2S)-Lactyl-2-diphospho-5'-guanosine / (2S)-2-Phospholactate
* D-glycero-alpha-D-manno-Heptose 1-phosphate / GDP-D-glycero-alpha-D-manno-heptose
* 8-Oxo-dGTP / 8-Oxo-dGMP
* 8-Oxo-dGMP / 8-Oxo-dGDP
* 2-Hydroxy-dATP / 2-Hydroxy-dAMP
* P1,P6-Bis(5'-adenosyl)hexaphosphate / Adenosine 5'-pentaphosphate
* 2-(2-Carboxy-4-methylthiazol-5-yl)ethyl phosphate / ADP-5-ethyl-4-methylthiazole-2-carboxylate
* tritrans,heptacis-Undecaprenyl phosphate / N,N'-Diacetyl-alpha-D-bacillosaminyldiphospho-tritrans,heptacis-undecaprenol
* alpha-D-Ribose 1-methylphosphonate 5-triphosphate / alpha-D-Ribose 1-methylphosphonate 5-phosphate
* 5'-Phospho-[mRNA] / 5'-Triphospho-[mRNA]
* [5-(Aminomethyl)furan-3-yl]methyl phosphate / [5-(Aminomethyl)furan-3-yl]methyl diphosphate
* 1,7-Diphospho-1-epi-valienol / NDP-1-epi-valienol 7-phosphate
* 1-epi-Valienol 1-phosphate / NDP-1-epi-valienol
* Valienol 1-phosphate / GDP-valienol
* KDO2-lipid A 1-(2-aminoethyl diphosphate) / KDO2-lipid A 1,4'-bis(2-aminoethyl diphosphate)
* 5-Fluorouridine diphosphate / 5-Fluorouridine triphosphate
* 5-Fluorodeoxyuridine diphosphate / 5-Fluorodeoxyuridine triphosphate
* N5-Phospho-L-glutamine / N5-(Cytidine 5'-diphosphoramidyl)-L-glutamine
* 8-Oxo-GDP / 8-Oxo-GMP
* dZMP / dZDP
* dZDP / dZTP

## Reactions
* 16 ATP + 16 H2O + 8 Reduced ferredoxin <=> 8 e- + 16 Orthophosphate + 16 ADP + 8 Oxidized ferredoxin (R00002)
* 2 GTP <=> Diphosphate + P1,P4-Bis(5'-guanosyl) tetraphosphate (R00012)
* Dinucleotide + H2O <=> 2 Mononucleotide (R00056)
* 4 ATP + 2 Phosphorylase b <=> 4 ADP + Phosphorylase a (R00076)
* ATP + 2 H2O <=> AMP + 2 Orthophosphate (R00085)
* ATP + H2O <=> ADP + Orthophosphate (R00086)
* ATP + H2O <=> AMP + Diphosphate (R00087)
* NAD+ + H2O <=> AMP + Nicotinamide D-ribonucleotide (R00103)
* ATP + NAD+ <=> ADP + NADP+ (R00104)
* ATP + NADH <=> ADP + NADPH (R00105)
* ADP + H2O <=> AMP + Orthophosphate (R00122)
* ATP + ADP <=> ADP + ATP (R00124)
* P1,P4-Bis(5'-adenosyl)tetraphosphate + H2O <=> 2 ADP (R00125)
* ADP + ATP <=> Orthophosphate + P1,P4-Bis(5'-adenosyl)tetraphosphate (R00126)
* ATP + AMP <=> 2 ADP (R00127)
* Adenosine tetraphosphate + H2O <=> ATP + Orthophosphate (R00128)
* ATP + Dephospho-CoA <=> ADP + CoA (R00130)
* ATP + Nicotinamide D-ribonucleotide <=> Diphosphate + NAD+ (R00137)
* 2'-Deoxy-5-hydroxymethylcytidine-5'-diphosphate + ATP <=> 2'-Deoxy-5-hydroxymethylcytidine-5'-triphosphate + ADP (R00139)
* 2'-Deoxy-5-hydroxymethylcytidine-5'-diphosphate + ADP <=> 5-Hydroxymethyldeoxycytidylate + ATP (R00140)
* ATP + Ammonia <=> ADP + Phosphoramidate (R00141)
* 2 ATP + Ammonia + CO2 + H2O <=> 2 ADP + Orthophosphate + Carbamoyl phosphate (R00149)
* ATP + Ammonia + HCO3- <=> ADP + Carbamoyl phosphate + H2O (R00150)
* UDP + H2O <=> UMP + Orthophosphate (R00155)
* ATP + UDP <=> ADP + UTP (R00156)
* UTP + AMP <=> UDP + ADP (R00157)
* ATP + UMP <=> ADP + UDP (R00158)
* UTP + H2O <=> UDP + Orthophosphate (R00159)
* FAD + H2O <=> AMP + FMN (R00160)
* ATP + FMN <=> Diphosphate + FAD (R00161)
* ATP + Protein <=> ADP + Phosphoprotein (R00162)
* ATP + Pyridoxal <=> ADP + Pyridoxal phosphate (R00174)
* P1,P4-Bis(5'-adenosyl)tetraphosphate + H2O <=> ATP + AMP (R00184)
* ATP + Adenosine <=> ADP + AMP (R00185)
* P1,P3-Bis(5'-adenosyl) triphosphate + H2O <=> ADP + AMP (R00187)
* ATP + Pyruvate + H2O <=> AMP + Phosphoenolpyruvate + Orthophosphate (R00199)
* ATP + Pyruvate <=> ADP + Phosphoenolpyruvate (R00200)
* ATP + Pyruvate + Orthophosphate <=> AMP + Phosphoenolpyruvate + Diphosphate (R00206)
* ATP + L-Glutamate <=> ADP + L-Glutamyl 5-phosphate (R00239)
* Acceptor + Ammonia + H2O + 2 Orthophosphate + 2 ADP <=> Hydroxylamine + Reduced acceptor + 2 ATP + 2 H2O (R00283)
* UDP-glucose + H2O <=> UMP + D-Glucose 1-phosphate (R00287)
* UTP + D-Glucose 1-phosphate <=> Diphosphate + UDP-glucose (R00289)
* ATP + D-Glucose <=> ADP + D-Glucose 6-phosphate (R00299)
* ATP + Acetate <=> ADP + Acetyl phosphate (R00315)
* GDP + H2O <=> GMP + Orthophosphate (R00328)
* ATP + GDP <=> ADP + GTP (R00330)
* ATP + NDP <=> ADP + Nucleoside triphosphate (R00331)
* ATP + GMP <=> ADP + GDP (R00332)
* Nucleoside triphosphate + AMP <=> NDP + ADP (R00333)
* ATP + Nucleoside phosphate <=> ADP + NDP (R00334)
* GTP + H2O <=> GDP + Orthophosphate (R00335)
* ATP + Oxaloacetate <=> ADP + Phosphoenolpyruvate + CO2 (R00341)
* UTP + N-Acetyl-alpha-D-glucosamine 1-phosphate <=> Diphosphate + UDP-N-acetyl-alpha-D-glucosamine (R00416)
* GTP + H2O <=> GMP + Diphosphate (R00426)
* ATP + GTP <=> AMP + Guanosine 3'-diphosphate 5'-triphosphate (R00429)
* GTP + Pyruvate <=> GDP + Phosphoenolpyruvate (R00430)
* GTP + Oxaloacetate <=> GDP + Phosphoenolpyruvate + CO2 (R00431)
* ATP + L-Aspartate <=> ADP + 4-Phospho-L-aspartate (R00480)
* UTP + alpha-D-Galactose 1-phosphate <=> Diphosphate + UDP-alpha-D-galactose (R00502)
* UDP-alpha-D-galactose + UDP-N-acetyl-alpha-D-glucosamine <=> UMP + UDP-N-acetyl-6-(alpha-D-galactose-1-phospho)-alpha-D-glucosamine (R00504)
* ATP + Adenylyl sulfate <=> ADP + 3'-Phosphoadenylyl sulfate (R00509)
* ATP + CMP <=> ADP + CDP (R00512)
* ATP + Cytidine <=> ADP + CMP (R00513)
* CDP + H2O <=> CMP + Orthophosphate (R00514)
* CTP + H2O <=> CMP + Diphosphate (R00515)
* GTP + Cytidine <=> GDP + CMP (R00517)
* ATP + Formate <=> ADP + Formyl phosphate (R00518)
* ATP + Riboflavin <=> ADP + FMN (R00549)
* ATP + L-Arginine <=> ADP + L-Arginine phosphate (R00554)
* CTP + H2O <=> CDP + Orthophosphate (R00569)
* ATP + CDP <=> ADP + CTP (R00570)
* CTP + Pyruvate <=> CDP + Phosphoenolpyruvate (R00572)
* 2 ATP + L-Glutamine + HCO3- + H2O <=> 2 ADP + Orthophosphate + L-Glutamate + Carbamoyl phosphate (R00575)
* Thiamin diphosphate + H2O <=> Thiamin monophosphate + Orthophosphate (R00615)
* ATP + Thiamin diphosphate <=> ADP + Thiamin triphosphate (R00616)
* ATP + Thiamin monophosphate <=> ADP + Thiamin diphosphate (R00617)
* Thiamin triphosphate + H2O <=> Thiamin diphosphate + Orthophosphate (R00618)
* ATP + Thiamine <=> AMP + Thiamin diphosphate (R00619)
* UTP + Pyruvate <=> UDP + Phosphoenolpyruvate (R00659)
* UTP + H2O <=> UMP + Diphosphate (R00662)
* ITP + H2O <=> IDP + Orthophosphate (R00719)
* ITP + H2O <=> IMP + Diphosphate (R00720)
* ATP + IDP <=> ADP + ITP (R00722)
* Inosine 5'-tetraphosphate + H2O <=> ITP + Orthophosphate (R00723)
* ITP + Pyruvate <=> IDP + Phosphoenolpyruvate (R00724)
* ITP + D-Glucose <=> IDP + D-Glucose 6-phosphate (R00725)
* ITP + Oxaloacetate <=> IDP + Phosphoenolpyruvate + CO2 (R00726)
* ATP + D-Fructose 6-phosphate <=> ADP + D-Fructose 1,6-bisphosphate (R00756)
* ATP + D-Fructose <=> ADP + D-Fructose 6-phosphate (R00760)
* CTP + D-Fructose 6-phosphate <=> CDP + D-Fructose 1,6-bisphosphate (R00767)
* UTP + D-Fructose 6-phosphate <=> UDP + D-Fructose 1,6-bisphosphate (R00769)
* ITP + D-Fructose 6-phosphate <=> IDP + D-Fructose 1,6-bisphosphate (R00770)
* ATP + Glycerol <=> ADP + sn-Glycerol 3-phosphate (R00847)
* CDP-glycerol + H2O <=> CMP + sn-Glycerol 3-phosphate (R00855)
* CTP + sn-Glycerol 3-phosphate <=> Diphosphate + CDP-glycerol (R00856)
* ATP + D-Fructose <=> ADP + D-Fructose 1-phosphate (R00866)
* ATP + D-Fructose <=> ADP + beta-D-Fructose 6-phosphate (R00867)
* ITP + D-Fructose <=> IDP + D-Fructose 6-phosphate (R00876)
* GDP-mannose + H2O <=> GMP + D-Mannose 1-phosphate (R00881)
* GDP + D-Mannose 1-phosphate <=> Orthophosphate + GDP-mannose (R00883)
* GTP + D-Mannose 1-phosphate <=> Diphosphate + GDP-mannose (R00885)
* ATP + D-Glucose 1-phosphate <=> Diphosphate + ADP-glucose (R00948)
* ATP + D-Glucose 1-phosphate <=> ADP + alpha-D-Glucose 1,6-bisphosphate (R00949)
* ADP-glucose + H2O <=> AMP + D-Glucose 1-phosphate (R00951)
* GTP + D-Glucose 1-phosphate <=> Diphosphate + GDP-glucose (R00954)
* UDP-glucose + alpha-D-Galactose 1-phosphate <=> D-Glucose 1-phosphate + UDP-alpha-D-galactose (R00955)
* CTP + D-Glucose 1-phosphate <=> Diphosphate + CDP-glucose (R00956)
* IDP + H2O <=> IMP + Orthophosphate (R00961)
* ATP + Uridine <=> ADP + UMP (R00964)
* GTP + Uridine <=> GDP + UMP (R00968)
* P1,P4-Bis(5'-uridyl) tetraphosphate + H2O <=> UTP + UMP (R00969)
* Dolichyl diphosphate + H2O <=> Dolichyl phosphate + Orthophosphate (R01004)
* UDP-N-acetyl-alpha-D-glucosamine + Dolichyl phosphate <=> UMP + N-Acetyl-D-glucosaminyldiphosphodolichol (R01007)
* ATP + Glycerone <=> ADP + Glycerone phosphate (R01011)
* CTP + Dolichol <=> CDP + Dolichyl phosphate (R01018)
* ATP + Choline <=> ADP + Choline phosphate (R01021)
* ATP + D-Ribose 5-phosphate <=> AMP + 5-Phospho-alpha-D-ribose 1-diphosphate (R01049)
* ATP + D-Ribose 5-phosphate <=> ADP + D-Ribose 1,5-bisphosphate (R01050)
* ATP + D-Ribose <=> ADP + D-Ribose 5-phosphate (R01051)
* ADP + D-Ribose 5-phosphate <=> Orthophosphate + ADP-ribose (R01052)
* ADP-ribose + H2O <=> AMP + D-Ribose 5-phosphate (R01054)
* ATP + D-Glyceraldehyde <=> ADP + D-Glyceraldehyde 3-phosphate (R01059)
* ATP + alpha-D-Galactose <=> ADP + alpha-D-Galactose 1-phosphate (R01092)
* ATP + Inosine <=> ADP + IMP (R01131)
* ATP + dADP <=> ADP + dATP (R01137)
* dATP + Pyruvate <=> dADP + Phosphoenolpyruvate (R01138)
* dATP + D-Glucose <=> dADP + D-Glucose 6-phosphate (R01139)
* dATP + D-Fructose <=> dADP + D-Fructose 6-phosphate (R01140)
* ATP + N-Acetyl-D-glucosamine <=> ADP + N-Acetyl-D-glucosamine 6-phosphate (R01201)
* ATP + Guanosine <=> ADP + GMP (R01228)
* P1,P4-Bis(5'-guanosyl) tetraphosphate + H2O <=> GTP + GMP (R01232)
* GDP-glucose + H2O <=> GMP + D-Glucose 1-phosphate (R01233)
* CDP-choline + 1,2-Diacyl-sn-glycerol <=> CMP + Phosphatidylcholine (R01321)
* ATP + D-Mannose <=> ADP + D-Mannose 6-phosphate (R01326)
* ITP + D-Mannose <=> IDP + D-Mannose 6-phosphate (R01327)
* dATP + D-Mannose <=> dADP + D-Mannose 6-phosphate (R01330)
* ATP + Propanoate <=> ADP + Propanoyl phosphate (R01353)
* UTP + D-Glucuronate 1-phosphate <=> Diphosphate + UDP-glucuronate (R01381)
* ATP + Carbamate <=> ADP + Carbamoyl phosphate (R01395)
* ATP + Agmatine <=> ADP + Phosphoagmatine (R01417)
* ATP + Cellobiose <=> ADP + 6-Phospho-beta-D-glucosyl-(1,4)-D-glucose (R01441)
* ATP + Ethanolamine <=> ADP + Ethanolamine phosphate (R01468)
* UTP + alpha-D-Xylose 1-phosphate <=> Diphosphate + UDP-D-xylose (R01471)
* ATP + D-Glucuronate <=> ADP + D-Glucuronate 1-phosphate (R01476)
* ATP + N-Acylsphingosine <=> ADP + Ceramide 1-phosphate (R01495)
* CDP-ethanolamine + N-Acylsphingosine <=> CMP + Ceramide phosphoethanolamine (R01503)
* ATP + 3-Phospho-D-glycerate <=> ADP + 3-Phospho-D-glyceroyl phosphate (R01512)
* ATP + D-Glycerate <=> ADP + 3-Phospho-D-glycerate (R01514)
* GTP + 3-Phospho-D-glycerate <=> GDP + 3-Phospho-D-glyceroyl phosphate (R01517)
* ATP + D-Ribulose 5-phosphate <=> ADP + D-Ribulose 1,5-bisphosphate (R01523)
* ATP + D-Ribulose <=> ADP + D-Ribulose 5-phosphate (R01526)
* UDP-alpha-D-galactose + di-trans,poly-cis-Undecaprenyl phosphate <=> UMP + alpha-D-Galactosyl-diphosphoundecaprenol (R01535)
* ATP + 2-Dehydro-3-deoxy-D-gluconate <=> ADP + 2-Dehydro-3-deoxy-6-phospho-D-gluconate (R01541)
* ATP + dAMP <=> ADP + dADP (R01547)
* ATP + Thymidine <=> ADP + dTMP (R01567)
* ADP + Thymidine <=> AMP + dTMP (R01568)
* ATP + D-Arabinose <=> ADP + D-Arabinose 5-phosphate (R01573)
* ATP + beta-D-Glucose <=> ADP + beta-D-Glucose 6-phosphate (R01600)
* Adenylyl sulfate + ATP <=> Sulfate + P1,P4-Bis(5'-adenosyl)tetraphosphate (R01618)
* CoA + Apo-[acyl-carrier protein] <=> Adenosine 3',5'-bisphosphate + Acyl-carrier protein (R01625)
* ATP + D-Xylulose <=> ADP + D-Xylulose 5-phosphate (R01639)
* ATP + dCMP <=> ADP + dCDP (R01665)
* ATP + Deoxycytidine <=> ADP + dCMP (R01666)
* dCDP + H2O <=> dCMP + Orthophosphate (R01667)
* dCTP + H2O <=> dCMP + Diphosphate (R01668)
* ATP + Butanoic acid <=> ADP + Butanoylphosphate (R01688)
* ATP + D-Gluconic acid <=> ADP + 6-Phospho-D-gluconate (R01737)
* ATP + L-Arabinose <=> ADP + beta-L-Arabinose 1-phosphate (R01754)
* ATP + L-Homoserine <=> ADP + O-Phospho-L-homoserine (R01771)
* ATP + alpha-D-Glucose <=> ADP + alpha-D-Glucose 6-phosphate (R01786)
* CDP-diacylglycerol + H2O <=> CMP + Phosphatidate (R01797)
* CTP + Phosphatidate <=> Diphosphate + CDP-diacylglycerol (R01799)
* CDP-diacylglycerol + L-Serine <=> CMP + Phosphatidylserine (R01800)
* CDP-diacylglycerol + sn-Glycerol 3-phosphate <=> CMP + Phosphatidylglycerophosphate (R01801)
* CDP-diacylglycerol + myo-Inositol <=> CMP + 1-Phosphatidyl-D-myo-inositol (R01802)
* ATP + Sedoheptulose 7-phosphate <=> ADP + Sedoheptulose 1,7-bisphosphate (R01843)
* ATP + Sedoheptulose <=> ADP + Sedoheptulose 7-phosphate (R01844)
* dGTP + H2O <=> dGMP + Diphosphate (R01855)
* ATP + dGDP <=> ADP + dGTP (R01857)
* dGTP + Pyruvate <=> dGDP + Phosphoenolpyruvate (R01858)
* ATP + Creatine <=> ADP + Phosphocreatine (R01881)
* ADP-ribose + H2O <=> alpha-D-Ribose 1-phosphate + AMP (R01885)
* ATP + Kanamycin A <=> ADP + Kanamycin A 3'-phosphate (R01888)
* CTP + Choline phosphate <=> Diphosphate + CDP-choline (R01890)
* CDP-choline + N-Acylsphingosine <=> CMP + Sphingomyelin (R01891)
* ATP + L-Xylulose <=> ADP + L-Xylulose 5-phosphate (R01901)
* ATP + L-Xylulose <=> ADP + L-Xylulose 1-phosphate (R01902)
* ATP + Pyridoxine <=> ADP + Pyridoxine phosphate (R01909)
* Sphingosine + ATP <=> Sphingosine 1-phosphate + ADP (R01926)
* CDP-choline + Sphingosine <=> CMP + Sphingosyl-phosphocholine (R01929)
* GTP + L-Fucose 1-phosphate <=> Diphosphate + GDP-L-fucose (R01951)
* ATP + D-Glucosamine <=> ADP + D-Glucosamine 6-phosphate (R01961)
* ITP + D-Glucosamine <=> IDP + D-Glucosamine 6-phosphate (R01964)
* dATP + D-Glucosamine <=> dADP + D-Glucosamine 6-phosphate (R01965)
* ATP + Deoxyguanosine <=> ADP + dGMP (R01967)
* ATP + D-Galacturonate <=> ADP + 1-Phospho-alpha-D-galacturonate (R01980)
* Phosphatidylglycerol + CDP-diacylglycerol <=> Cardiolipin + CMP (R02030)
* CTP + Ethanolamine phosphate <=> Diphosphate + CDP-ethanolamine (R02038)
* CDP-ethanolamine + 1,2-Diacyl-sn-glycerol <=> CMP + Phosphatidylethanolamine (R02057)
* ATP + D-Fructose 1-phosphate <=> ADP + beta-D-Fructose 1,6-bisphosphate (R02071)
* ATP + Deoxyadenosine <=> ADP + dAMP (R02089)
* ATP + dGMP <=> ADP + dGDP (R02090)
* dTDP + H2O <=> dTMP + Orthophosphate (R02092)
* ATP + dTDP <=> ADP + dTTP (R02093)
* ATP + dTMP <=> ADP + dTDP (R02094)
* dTTP + H2O <=> dTDP + Orthophosphate (R02095)
* ATP + dUMP <=> ADP + dUDP (R02098)
* ATP + Deoxyuridine <=> ADP + dUMP (R02099)
* dUTP + H2O <=> dUMP + Diphosphate (R02100)
* ATP + Thiamine <=> ADP + Thiamin monophosphate (R02134)
* ATP + Xylitol <=> ADP + Xylitol 5-phosphate (R02136)
* ATP + Polyphosphate <=> ADP + Polyphosphate (R02184)
* Dolichyl diphosphate + Polyphosphate <=> Dolichyl phosphate + Polyphosphate (R02186)
* ATP + Streptomycin <=> ADP + Streptomycin 6-phosphate (R02225)
* ATP + Streptomycin <=> ADP + Streptomycin 3''-phosphate (R02227)
* ATP + 1,2-Diacyl-sn-glycerol <=> ADP + Phosphatidate (R02240)
* ATP + (R)-Mevalonate <=> ADP + (R)-5-Phosphomevalonate (R02245)
* ATP + trans,trans-Farnesyl diphosphate <=> ADP + Farnesyl triphosphate (R02303)
* Nucleoside triphosphate + H2O <=> NDP + Orthophosphate (R02319)
* Nucleoside triphosphate + Pyruvate <=> NDP + Phosphoenolpyruvate (R02320)
* Nucleoside triphosphate + Deoxycytidine <=> NDP + dCMP (R02321)
* ATP + Nicotinamide-beta-riboside <=> ADP + Nicotinamide D-ribonucleotide (R02324)
* ATP + dCDP <=> ADP + dCTP (R02326)
* dTTP + D-Glucose 1-phosphate <=> Diphosphate + dTDP-glucose (R02328)
* dTTP + alpha-D-Galactose 1-phosphate <=> Diphosphate + dTDP-galactose (R02329)
* dUTP + H2O <=> dUDP + Orthophosphate (R02330)
* ATP + dUDP <=> ADP + dUTP (R02331)
* ATP + Shikimate <=> ADP + Shikimate 3-phosphate (R02412)
* ATP + Erythritol <=> ADP + D-Erythritol 4-phosphate (R02430)
* ATP + L-Ribulose <=> ADP + L-Ribulose 5-phosphate (R02439)
* Benzoyl-CoA + Reduced ferredoxin + 2 ATP + 2 H2O <=> Cyclohexa-1,5-diene-1-carbonyl-CoA + Oxidized ferredoxin + 2 Orthophosphate + 2 ADP (R02451)
* ATP + Pyridoxamine <=> ADP + Pyridoxamine phosphate (R02493)
* CDP-ethanolamine + L-Serine <=> CMP + L-Serine-phosphoethanolamine (R02563)
* ATP + Guanidinoacetate <=> ADP + Phosphoguanidinoacetate (R02575)
* ATP + Protein tyrosine <=> ADP + Protein tyrosine phosphate (R02584)
* CTP + N-Trimethyl-2-aminoethylphosphonate <=> Diphosphate + CMP-N-trimethyl-2-aminoethylphosphonate (R02590)
* ATP + Protein histidine <=> ADP + Protein N(pi)-phospho-L-histidine (R02625)
* ATP + Protein histidine <=> ADP + Protein N(tau)-phospho-L-histidine (R02626)
* UDP-D-galacturonate + Diphosphate <=> 1-Phospho-alpha-D-galacturonate + UTP (R02634)
* ATP + N-Acetyl-L-glutamate <=> ADP + N-Acetyl-L-glutamate 5-phosphate (R02649)
* ATP + N-Acyl-D-mannosamine <=> ADP + N-Acyl-D-mannosamine 6-phosphate (R02650)
* ATP + 2-Keto-D-gluconic acid <=> ADP + 6-Phospho-2-dehydro-D-gluconate (R02658)
* 2-Phospho-D-glycerate + ATP <=> 2,3-Bisphospho-D-glycerate + ADP (R02664)
* ADP-mannose + H2O <=> AMP + D-Mannose 1-phosphate (R02677)
* ATP + N-Acetyl-D-mannosamine <=> ADP + N-Acetyl-D-mannosamine 6-phosphate (R02705)
* XTP + H2O <=> Xanthosine 5'-phosphate + Diphosphate (R02720)
* ATP + beta-D-Fructose 6-phosphate <=> ADP + beta-D-Fructose 2,6-bisphosphate (R02732)
* 2-Deoxy-D-ribose 5-phosphate + ADP <=> Deoxyribose + ATP (R02750)
* ATP + 1-Acylglycerol <=> ADP + 1-Acyl-sn-glycerol 3-phosphate (R02757)
* ATP + 2-Acylglycerol <=> ADP + 2-Acyl-sn-glycerol 3-phosphate (R02758)
* P1,P4-Bis(5'-xanthosyl) tetraphosphate + H2O <=> XTP + Xanthosine 5'-phosphate (R02805)
* ATP + D-Hexose <=> ADP + D-Hexose 6-phosphate (R02848)
* ITP + D-Hexose <=> IDP + D-Hexose 6-phosphate (R02849)
* dATP + D-Hexose <=> dADP + D-Hexose 6-phosphate (R02850)
* ATP + D-Sorbitol <=> ADP + Sorbitol 6-phosphate (R02865)
* ITP + D-Sorbitol <=> IDP + Sorbitol 6-phosphate (R02867)
* dATP + D-Sorbitol <=> dADP + Sorbitol 6-phosphate (R02868)
* ATP + Caldesmon <=> ADP + Caldesmon phosphate (R02884)
* ATP + Rhodopsin <=> ADP + Phosphorhodopsin (R02903)
* CTP + D-Ribitol 5-phosphate <=> Diphosphate + CDP-ribitol (R02921)
* ATP + D-Tagatose <=> ADP + D-Tagatose 6-phosphate (R02927)
* ATP + Pantetheine <=> ADP + Pantetheine 4'-phosphate (R02971)
* ATP + Sphinganine <=> ADP + Sphinganine 1-phosphate (R02976)
* ATP + Tropomyosin <=> ADP + O-Phosphotropomyosin (R02980)
* Deamino-NAD+ + H2O <=> AMP + Nicotinate D-ribonucleotide (R03004)
* ATP + Nicotinate D-ribonucleotide <=> Diphosphate + Deamino-NAD+ (R03005)
* ATP + L-Rhamnulose <=> ADP + L-Rhamnulose 1-phosphate (R03014)
* ATP + Pantothenate <=> ADP + D-4'-Phosphopantothenate (R03018)
* ATP + Pantetheine 4'-phosphate <=> Diphosphate + Dephospho-CoA (R03035)
* Dephospho-CoA + H2O <=> Pantetheine 4'-phosphate + AMP (R03036)
* UTP + beta-L-Arabinose 1-phosphate <=> Diphosphate + UDP-L-arabinose (R03077)
* CDP-choline + 1-Alkenyl-2-acylglycerol <=> CMP + Plasmenylcholine (R03110)
